GPS2: innate immunity interactions
Curated in InnateDB. Organism: Homo sapiens.

- ATF4 interacts with GPS2 (physical association). two hybrid, PMID 25416956
- C21orf7 interacts with GPS2 (physical association). pull down, T cell, embryonic kidney cell line, PMID 16189514; affinity chromatography technology, PMID 16189514
- GPS2 physically interacts with EMD (physical interaction). anti tag coimmunoprecipitation, epithelial cell, cervical cancer cell line, PMID 17620012